PHOSPHO-DPIB (cpd29502) in ModelSEED biochemistry

Formed in:
- ATP + G6345-MONOMER <=> ADP + PHOSPHO-DPIB (rxn28733)
Consumed in:
- G6346-MONOMER + PHOSPHO-DPIB <=> G6345-MONOMER + PHOSPHO-DPIA (rxn28734)